Organism: Erythrobacter litoralis HTCC2594
Source: RegPrecise 3
Regulator type: Transcription factor
Regulation mode: repressor
Size: 2 genes in 1 operons
Method: comparative genomics reconstruction; positions are relative to the first gene's start codon

Regulated operons:
Operon groS-groL
  Site: CTGGCACTCTCTGGACGAGAGTGCCAA at -64 (score 7.2)
  groS (ELI_14405): Heat shock protein 60 family co-chaperone GroES
  groL (ELI_14400): Heat shock protein 60 family chaperone GroEL

Regulon: HrcA regulon
Biological process: Heat shock response
Effector: Heat shock
Regulator family: HrcA
Regulator locus tag: ELI_06015
Regulog: HrcA - Sphingomonadales
